Reaction: Methylamine + gamma-Ethyl-alpha-ketoglutarate <-> Ethanol + N-Methyl-2-oxoglutaramate (SABIO-RK)